Possible Homo sapiens genes, matched automatically to the figure's text: TBP, IRS1, ACE

Caption: The Insulin signalling pathway and Insulin resistance in COVID-19 and Diabetes infection.Adapted from Jung & Choi (2014), Finucane and Davenport (2020), Rajpal et al. (2020) and Santos et al. (2021). Insulin binds to the insulin receptor (IR) to produce the activated insulin receptor substrate (IRS1). This leads activates phosphatidylinositol-3 kinase (PI3K), which binds to its receptor phosphatidylinositol-4,5-biphosphate (PIP2) to form a second messenger, phosphatidylinositol-3, 4, 5-triphosphate (PIP3). This activates Protein kinase B (AKT/PBK) which binds to the membrane, and is phosporylated by protein kinase-1(PDK1). Protein kinase B is essential for glucose transport activation, glycogenesis and lipogenesis. A dysregulation of the insulin signalling pathway due to viral infection disrupts the function of AKT/PKB and may lead to commodities such as hyperglycemia, dyslipidemia, Type 2 diabetes, obesity, chronic cardiovascular disease, and hypertension. The binding of the spike protein of SARS-CoV-2 in patients with commobidities and advanced age results in a hyperactive immune response and increases the severity of the virus after infection. Insulin resistance together with the hyperinflammation exacerbates the onset of all commodities and increase the pancreatic ACE2 expression. Increased pancreatic ACE2 expression creates a higher binding affinity for SARS-CoV-2. This predisposes patients with diabetes mellitus to suffer from a more aggressive pathology of COVID-19 infection.
Paper: Insulin resistance in COVID-19 and diabetes. Nalini Govender, et al. Prim Care Diabetes. 2021 Apr 8  PMC8031259, F2
Pathway figure: Insulin signalling pathway and Insulin resistance in COVID-19 and Diabetes infection.Adapted from Jung & Choi (2014), Finucane and Davenport (2020), Rajpal et al
